MNXR156967: Exchange of 1-Docosahexaenoylglycerophosphocholine

Reaction: 1-Docosahexaenoylglycerophosphocholine [side 1] = 1-Docosahexaenoylglycerophosphocholine [side 2]
Mass and charge balanced. Transport between compartments.

The same reaction in each source database:
- BiGG EX_pcholdoc_hs_e (Exchange of 1-Docosahexaenoylglycerophosphocholine): 1-Docosahexaenoylglycerophosphocholine [model boundary] = 1-Docosahexaenoylglycerophosphocholine [extracellular]
- BiGG PCHOLDOC_HSt1e (Transport of 1-Docosahexaenoylglycerophosphocholine, Vescicular): 1-Docosahexaenoylglycerophosphocholine [cytosol] = 1-Docosahexaenoylglycerophosphocholine [extracellular]
